Organism: Homo sapiens

Regulation collected from pathway and interaction resources:
- MAP3K3 (Mitogen-activated protein kinase kinase kinase 3) acts on [this gene product] [PhosphoPoint, SPIKE; PMID 14743216, 17145710]
- Signalling regulators without a cited paper, each inhibits [this gene product]: BRCA1, CTNNB1, MAX, MYC [Wang]
- Signalling regulators without a cited paper, each activates [this gene product]: TBP [Wang]
- GLI1 (Transcription activator GLI1) induces transcription of [this gene product] [TRRUST, DoRothEA confidence D; PMID 16880536]
- hsa-miR-199a-5p targets the mRNA of [this gene product] [miRTarBase; PMID 36920714]
- Binding partners, no direction known: CFTR [HINT, SPIKE; PMID 17110338, 29924966, 17145710]; COPS5 [BioGRID, HINT, HPRD, Lit-BM-17, SPIKE; PMID 30203426, 12702588, 15994944, 16713569]; EGFR [HPRD, InnateDB; PMID 16799092]; FABP5 [BioGRID, HINT, HPRD, SPIKE; PMID 10331666, 12839573, 16189514]; RANBP9 [HPRD, Lit-BM-17, SPIKE; PMID 12421467, 17145710]; [this gene product] [HINT, HPRD; PMID 10026247, 1940442, 9562557]; S100A7L2 [HuRI, IntAct; PMID 32296183]

Intercellular roles and location: extracellular, intracellular, ligand, secreted

Target: S100A7
Identifier: P31151
Protein name: Protein S100-A7